Pathway figure: The cancer-fighting mechanisms of ICL
Paper: The Molecular Mechanisms of Plant-Derived Compounds Targeting Brain Cancer. Hueng-Chuen Fan, et al. Int J Mol Sci. 2018 Feb;19(2):395. PMC5855617, F2
Text mining of the figure suggests these Homo sapiens genes: GNAT1, GNAT2, GNAI1, SP1, GNAO1, TP53, GNAI2, DDIT3, GNAZ, GNAT3, GNAI3, GDF15

Caption: The cancer-fighting mechanisms of ICL. The effects of ICL in cancer therapy include impacts on cancer cell apoptosis, cell cycle arrest, telomerase inactivation, and anti-drug resistance. Symbol key: Pathway; Inhibition; Final effect. Please see the content in .
